Organism: Coxiella burnetii (strain CbuG_Q212) (Coxiella burnetii (strain Q212))

Member: Elongation factor P, gene efp (CbuG_0189), UniProt B6J307
  Location: Cytoplasm
  Function: Involved in peptide bond synthesis. Alleviates ribosome stalling that occurs when 3 or more consecutive Pro residues or the sequence PPG is present in a protein, possibly by augmenting the peptidyl transferase activity of the ribosome. Modification of Lys-34 is required for alleviation.
  Evidence for the pathway: by sequence model

Pathway: polypeptide chain elongation (protein biosynthesis) in Coxiella burnetii (strain CbuG_Q212) (Coxiella burnetii (strain Q212)).
